Reaction class: C1a-C2a:*-*:C2c-C2y; C1b-C1x:O2b+*-*+C1z:C2b-C2x; C2b-C1x:*-*:C1b+C2c-C1x+C1z; C2b-C1z:*+*-C1x+C1z:C1b+C2c-C1x+C2y; C2b-C2x:*-*:C1b+C2c-C1x+C2y; C2c-C1z:*-C1z:C1a+C1a+C2b-C1a+C1a+C1x; C2c-C2y:*-*:C1a+C1b+C2b-C1a+C1x+C2x
KEGG reaction class RC03207 (atom-type changes at the reaction centre, the different atoms and the matched atoms)

[Substrate-product pairs]
  trans,trans-Farnesyl diphosphate / (+)-beta-Chamigrene

[Reactions]
  trans,trans-Farnesyl diphosphate <=> (+)-beta-Chamigrene + Diphosphate (R10598)
